RPL43B (SGD:S000003855)
Organism: Saccharomyces cerevisiae S288C
Type: Gene Ontology causal activity model

Annotated activities:
- RPL43B acts in cytoplasmic translation [PMID 11983894]
- RPL43B has structural constituent of ribosome [PMID 11983894]
- RPL43B has zinc ion binding [PMID 30358795]
Other statements:
- RPL43B (part of cytosolic large ribosomal subunit) [PMID 11983894]